Pathway: 3-deoxy-D-manno-octulosonate biosynthesis
Organism: Aliivibrio fischeri (strain ATCC 700601 / ES114) (Vibrio fischeri)

Class: Carbohydrate biosynthesis

Sub-pathway: 3-deoxy-D-manno-octulosonate from D-ribulose 5-phosphate
Step 2 of 3: 2-dehydro-3-deoxyphosphooctonate aldolase, gene kdsA (VF_0772), UniProt Q5E6S9, EC 2.5.1.55
  D-arabinose 5-phosphate + phosphoenolpyruvate + H2O = 3-deoxy-alpha-D-manno-2-octulosonate-8-phosphate + phosphate [RHEA:14053]
  Location: Cytoplasm
  Evidence for the pathway: by sequence model
